MK6-83
Type: synthetic organic

Targets:
1. TRPML1 [MCOLN1] (activator, activation; pEC50 7.0; human; PMID 25119295)
2. TRPML3 [MCOLN3] (activator, activation; human)